TNFAIP1 (Homo sapiens): relations recorded in Comparative Toxicogenomics Database
This database curates links between chemicals and genes. Its gene-to-gene pairs are inferred by rule, often only because both genes are linked to the same chemical, so the cited papers may not show a direct effect.

TNFAIP1 has its expression controlled by TGFB1 [PMID 30165855].
TNFAIP1 is affected by (-)-citrinin [PMID 30428381]; 17beta-estradiol [PMID 30165855]; 2-methylcholine [PMID 21179406]; Enterolactone [PMID 19167446]; acrolein [PMID 32699268]; all-trans-retinoic acid [PMID 23724009]; alpha-pinene [PMID 32699268]; benzo[a]pyrene [PMID 27901495]; bisphenol A [PMID 29275510]; cobalt dichloride [PMID 19320972]; coumestrol [PMID 19167446]; diazinon [PMID 22964155]; lipopolysaccharide [PMID 31059760]; nickel atom [PMID 23195993]; ochratoxin A [PMID 30428381]; ozone [PMID 32699268]; paracetamol [PMID 17562736, 21420995, 31059760, 33387578]; valproic acid [PMID 23179753, 29154799]; volatile organic compound [PMID 32699268].